One subsystem of Taffi2014 - Extension of metabolic reconstruction of Pseudomonas putida KT2440 with aerobic pathway of PCBs degradation (BioModels MODEL1407250000), a genome-scale metabolic model of Pseudomonas putida: 15 reactions and 8 genes.

- H+ + NADH + O2 + Biphenyl -> NAD+ + cis-2,3-Dihydro-2,3-dihydroxybiphenyl in the cytoplasm. biphenyl,NADH2:oxygen oxidoreductase (2,3-hydroxylating), encoded by bphA.
- NAD+ + cis-2,3-Dihydro-2,3-dihydroxybiphenyl -> H+ + NADH + biphenyl-2,3-diol in the cytoplasm. cis-2,3-dihydro-2,3-dihydroxy-4-chlorobiphenyl:NAD+ oxidoreductase, encoded by bphB.
- O2 + biphenyl-2,3-diol -> 2-hydroxy-6-oxo-6-phenylhexa-2,4-dienoic acid in the cytoplasm. Biphenyl-2,3-diol:oxygen 1,2-oxidoreductase (decyclizing), encoded by bphC.
- H2O + 2-hydroxy-6-oxo-6-phenylhexa-2,4-dienoic acid -> Benzoate + 2-Oxopent-4-enoate in the cytoplasm. 2,6-dioxo-6-phenylhexa-3-enoate benzoylhydrolase, encoded by bphD.
- H+ + NADPH + O2 + Biphenyl -> NADP+ + cis-2,3-Dihydro-2,3-dihydroxybiphenyl in the cytoplasm. biphenyl,NADH:oxygen oxidoreductase (2,3-hydroxylating), encoded by bphA.
- Acetaldehyde + Pyruvate <-> 4-Hydroxy-2-oxopentanoate in the cytoplasm. 4-hydroxy-2-oxopentanoate pyruvate-lyase (acetaldehyde-forming), encoded by PP_1791.
- H+ + NADH + O2 + 4-chlorobiphenyl -> NAD+ + (1S,2R)-3-(4-chlorophenyl)cyclohexa-3,5-diene-1,2-diol in the cytoplasm. biphenyl,NADH:oxygen oxidoreductase (2,3-hydroxylating), encoded by bphA.
- NAD+ + (1S,2R)-3-(4-chlorophenyl)cyclohexa-3,5-diene-1,2-diol -> H+ + NADH + 2,3-Dihydroxy-4'-chlorobiphenyl in the cytoplasm. cis-2,3-dihydro-2,3-dihydroxy-4-chlorobiphenyl:NAD+ oxidoreductase, encoded by bphB.
- O2 + 2,3-Dihydroxy-4'-chlorobiphenyl -> (2E,4Z)-6-(4-chlorophenyl)-2-hydroxy-6-oxohexa-2,4-dienoic acid in the cytoplasm. 2,3-Dihydroxy-4-chlorobiphenyl:oxygen 1,2-oxidoreductase (decyclizing), encoded by bphC.
- H2O + (2E,4Z)-6-(4-chlorophenyl)-2-hydroxy-6-oxohexa-2,4-dienoic acid -> 2-Oxopent-4-enoate + 4-chlorobenzoic acid in the cytoplasm. 2-Hydroxy-6-oxo-6-(4-chlorophenyl)-hexa-2,4-dienoate benzoylhydrolase, encoded by bphD.
- H+ + NADPH + O2 + 4-chlorobiphenyl -> NADP+ + (1S,2R)-3-(4-chlorophenyl)cyclohexa-3,5-diene-1,2-diol in the cytoplasm. biphenyl,NADH:oxygen oxidoreductase (2,3-hydroxylating), encoded by bphA.
- H+ + NADH + O2 + carbazole -> NAD+ + 2'-aminobiphenyl-2,3-diol in the cytoplasm. 9H-carbazole,NADH:oxygen oxidoreductase (2,3-hydroxylating), encoded by carA.
- O2 + 2'-aminobiphenyl-2,3-diol -> 2-Hydroxy-6-oxo-(2'-aminophenyl)-hexa-2,4-dienoate in the cytoplasm. 2-aminobiphenyl-2,3-diol 1,2-dioxygenase, large subunit, encoded by carB.
- H2O + 2-Hydroxy-6-oxo-(2'-aminophenyl)-hexa-2,4-dienoate -> Anthranilate + 2-Oxopent-4-enoate in the cytoplasm. 2-hydroxy-6-oxo-6-(2-aminophenyl)hexa-2,4-dienoate hydrolase, encoded by carC.
- H+ + NADPH + O2 + carbazole -> NADP+ + 2'-aminobiphenyl-2,3-diol in the cytoplasm. 9H-carbazole,NADPH:oxygen oxidoreductase (2,3-hydroxylating), encoded by carA.

Genes: bphA, bphB, bphC, bphD, PP_1791, carA, carB, carC

Subsystem: Dioxin degradation